obeticholic acid
organism not stated, Comparative Toxicogenomics Database, MeSH C464660

Obeticholic acid binds to protein:
- NR1H4 (PMID 32738331)

Interactions in context:
- obeticholic acid promotes the reaction [NR1H4 protein binds to NCOA1 protein] (PMID 32738331)
- obeticholic acid binds to and affects the activity of NR1H4 protein (PMID 15980055)
